CDK4/6 Inhibitor Resistance in Hormone Receptor-Positive Metastatic Breast Cancer: Translational Research, Clinical Trials, and Future Directions
CDK4/6 Inhibitor Resistance in Hormone Receptor-Positive Metastatic Breast Cancer: Translational Research, Clinical Trials, and Future Directions. Jin Sun Lee, et al. Int J Mol Sci. 2023 Jul;24(14):11791. PMC10380517, F2

Targeting alterative pathway.

Candidate Homo sapiens genes, from OCR of the figure and alias matching: MTOR, CDK4, CDK6, FGFR1, WEE1
